CpG sites
Signalling relations curated in SPIKE. Organism: Homo sapiens.
CpG sites are regions of DNA where a cytosine nucleotide occurs next to a guanine nucleotide in the linear sequence of bases along its length Cytosines in CpG dinucleotides are methylated by DNA methyltransferases in many eukaryotic organisms to form 5-methylcytosine. In mammals, 70% to 80% of CpG cytosines are methylated

- Upstream: DNMT1 inhibits (-) CpG sites by methylation [Cedar 2009, PMID 19308066]
- Upstream: DNMT3 inhibits (-) CpG sites by methylation [Cedar 2009, PMID 19308066]
- Upstream: TRDMT1 inhibits (-) CpG sites by methylation [Cedar 2009, PMID 19308066]